Relations of Homo sapiens WNT8B in Comparative Toxicogenomics Database, through Pathway Commons
Pathway Commons computed the links between genes from records about chemicals. Many just mean that two genes share a chemical or a treatment in the cited papers.

WNT8B is affected by 2,2',4,4'-Tetrabromodiphenyl ether [PMID 31326446]; BKM120 [PMID 36139627]; CGP 52608 [PMID 28238834]; Resveratrol [PMID 23557933]; Tetrachlorobisphenol A [PMID 31326446]; acrylamide [PMID 32763439]; aristolochic acid A [PMID 33212167]; benzo[a]pyrene [PMID 27901495]; bis(2-ethylhexyl) phthalate [PMID 31163220]; decabromodiphenyl ether [PMID 31326446]; niclosamide [PMID 36318118]; sotorasib [PMID 36139627]; trametinib [PMID 36139627].
WNT8B is in a complex with RORA.